dolichol-linked oligosaccharide biosynthetic process (GO:0006488) (plus transfer and processing)
GO-CAM causal activity model. Organism: Schizosaccharomyces pombe.

Activities in causal order:
1. UDP-N-acetylglucosamine-dolichyl-phosphate N-acetylglucosaminephosphotransferase activity, enabled by alg7 (part of UDP-N-acetylglucosamine transferase complex) [GO_REF:0000033, PMID 7893167, PMID 9455919]
   input: UDP-N-acetyl-alpha-D-glucosamine(2-) (located in cytosol) [GO_REF:0000033, PMID 7893167, PMID 9455919]; dolichyl phosphate(2-) (located in cytoplasmic side of endoplasmic reticulum membrane) [GO_REF:0000033, PMID 7893167, PMID 9455919]
   occurs in: cytoplasmic side of endoplasmic reticulum membrane [GO_REF:0000111]
   part of: dolichol-linked oligosaccharide biosynthetic process [PMID 7893167]
   provides input for step 4 (alg13 N-acetylglucosaminyldiphosphodolichol N-acetylglucosaminyltransferase activity) [GO_REF:0000033, PMID 7893167, PMID 9455919]

2. dolichyl-phosphate beta-D-mannosyltransferase activity, enabled by dpm1 [GO_REF:0000024, GO_REF:0000033]
   dolichyl phosphate(2-) (located in cytoplasmic side of endoplasmic reticulum membrane) => dolichyl beta-D-mannosyl phosphate(1-) (located in cytoplasmic side of endoplasmic reticulum membrane) [GO_REF:0000024, GO_REF:0000033]
   occurs in: endoplasmic reticulum membrane [GO_REF:0000033]
   part of: dolichol phosphate mannose biosynthetic process [GO_REF:0000024]

3. protein-membrane adaptor activity, enabled by alg14 (part of UDP-N-acetylglucosamine transferase complex) [GO_REF:0000024]
   occurs in: cytoplasmic side of endoplasmic reticulum membrane [PMID 9878760]
   part of: dolichol-linked oligosaccharide biosynthetic process [GO_REF:0000033]
   is constitutively upstream of step 4 (alg13 N-acetylglucosaminyldiphosphodolichol N-acetylglucosaminyltransferase activity) [GO_REF:0000024]

4. N-acetylglucosaminyldiphosphodolichol N-acetylglucosaminyltransferase activity, enabled by alg13 (part of UDP-N-acetylglucosamine transferase complex) [GO_REF:0000024]
   occurs in: cytoplasmic side of endoplasmic reticulum membrane [PMID 9878760]
   part of: dolichol-linked oligosaccharide biosynthetic process [GO_REF:0000024]
   provides input for step 5 (alg1 chitobiosyldiphosphodolichol beta-mannosyltransferase activity) [GO_REF:0000024]

5. chitobiosyldiphosphodolichol beta-mannosyltransferase activity, enabled by alg1 [GO_REF:0000116]
   occurs in: endoplasmic reticulum membrane [GO_REF:0000051]
   part of: dolichol-linked oligosaccharide biosynthetic process [GO_REF:0000051]
   provides input for step 6 (alg2 GDP-Man:Man(1)GlcNAc(2)-PP-Dol alpha-1,3-mannosyltransferase activity) [GO_REF:0000116]

6. GDP-Man:Man(1)GlcNAc(2)-PP-Dol alpha-1,3-mannosyltransferase activity, enabled by alg2 [GO_REF:0000024]
   occurs in: endoplasmic reticulum membrane [GO_REF:0000051]
   part of: dolichol-linked oligosaccharide biosynthetic process [GO_REF:0000111]
   provides input for step 7 (alg2 GDP-Man:Man(2)GlcNAc(2)-PP-Dol alpha-1,6-mannosyltransferase activity) [GO_REF:0000024]

7. GDP-Man:Man(2)GlcNAc(2)-PP-Dol alpha-1,6-mannosyltransferase activity, enabled by alg2 [GO_REF:0000116]
   occurs in: endoplasmic reticulum membrane [GO_REF:0000051]
   part of: dolichol-linked oligosaccharide biosynthetic process [GO_REF:0000111]
   provides input for step 8 (alg11 GDP-Man:Man(3)GlcNAc(2)-PP-Dol alpha-1,2-mannosyltransferase activity) [GO_REF:0000116]

8. GDP-Man:Man(3)GlcNAc(2)-PP-Dol alpha-1,2-mannosyltransferase activity, enabled by alg11 [GO_REF:0000033]
   occurs in: endoplasmic reticulum membrane [GO_REF:0000033, PMID 11015724]
   part of: dolichol-linked oligosaccharide biosynthetic process [PMID 11015724]
   provides input for step 10 (alg3 dol-P-Man:Man(5)GlcNAc(2)-PP-Dol alpha-1,3-mannosyltransferase activity) [GO_REF:0000033]; step 9 (rft1 glycolipid floppase activity) [GO_REF:0000033]

9. glycolipid floppase activity, enabled by rft1 [GO_REF:0000024]
   occurs in: endoplasmic reticulum membrane [GO_REF:0000033]
   part of: dolichol-linked oligosaccharide biosynthetic process [GO_REF:0000024]
   provides input for step 10 (alg3 dol-P-Man:Man(5)GlcNAc(2)-PP-Dol alpha-1,3-mannosyltransferase activity) [GO_REF:0000024]

10. dol-P-Man:Man(5)GlcNAc(2)-PP-Dol alpha-1,3-mannosyltransferase activity, enabled by alg3 [GO_REF:0000033, PMID 20854854]
   input: dolichyl beta-D-mannosyl phosphate(1-) (located in cytoplasmic side of endoplasmic reticulum membrane)
   occurs in: endoplasmic reticulum membrane [GO_REF:0000036]
   part of: dolichol-linked oligosaccharide biosynthetic process [PMID 20854854]
   provides input for step 11 (alg9 dol-P-Man:Man(6)GlcNAc(2)-PP-Dol alpha-1,2-mannosyltransferase activity) [GO_REF:0000033, PMID 20854854]

11. dol-P-Man:Man(6)GlcNAc(2)-PP-Dol alpha-1,2-mannosyltransferase activity, enabled by alg9 [GO_REF:0000116]
   occurs in: endoplasmic reticulum membrane [GO_REF:0000033]
   part of: dolichol-linked oligosaccharide biosynthetic process [GO_REF:0000024]
   provides input for step 12 (alg12 dol-P-Man:Man(7)GlcNAc(2)-PP-Dol alpha-1,6-mannosyltransferase activity) [GO_REF:0000116]

12. dol-P-Man:Man(7)GlcNAc(2)-PP-Dol alpha-1,6-mannosyltransferase activity, enabled by alg12 [GO_REF:0000024]
   input: dolichyl beta-D-mannosyl phosphate(1-) (located in cytoplasmic side of endoplasmic reticulum membrane)
   occurs in: endoplasmic reticulum membrane [GO_REF:0000033]
   part of: dolichol-linked oligosaccharide biosynthetic process [GO_REF:0000024]
   provides input for step 13 (alg9 dol-P-Man:Man(8)GlcNAc(2)-PP-Dol alpha-1,2-mannosyltransferase activity) [GO_REF:0000024]

13. dol-P-Man:Man(8)GlcNAc(2)-PP-Dol alpha-1,2-mannosyltransferase activity, enabled by alg9 [GO_REF:0000116]
   input: dolichyl beta-D-mannosyl phosphate(1-) (located in cytoplasmic side of endoplasmic reticulum membrane)
   occurs in: endoplasmic reticulum membrane [GO_REF:0000033]
   part of: dolichol-linked oligosaccharide biosynthetic process [GO_REF:0000024]
   provides input for step 15 (alg6 dolichyl pyrophosphate Man9GlcNAc2 alpha-1,3-glucosyltransferase activity) [GO_REF:0000116]

14. dolichyl-phosphate beta-glucosyltransferase activity, enabled by alg5 [PMID 27587357]
   occurs in: endoplasmic reticulum membrane [GO_REF:0000033, PMID 27587357]
   output: dolichyl beta-D-glucosyl phosphate(1-) (located in lumenal side of endoplasmic reticulum membrane)
   part of: dolichol-linked oligosaccharide biosynthetic process [PMID 27587357]

15. dolichyl pyrophosphate Man9GlcNAc2 alpha-1,3-glucosyltransferase activity, enabled by alg6 [GO_REF:0000033, PMID 27587357, PMID 9813085]
   input: dolichyl beta-D-glucosyl phosphate(1-) (located in lumenal side of endoplasmic reticulum membrane)
   occurs in: endoplasmic reticulum membrane [GO_REF:0000033]
   part of: dolichol-linked oligosaccharide biosynthetic process [PMID 27587357]
   provides input for step 16 (alg8 dolichyl pyrophosphate Glc1Man9GlcNAc2 alpha-1,3-glucosyltransferase activity) [GO_REF:0000033, PMID 27587357, PMID 9813085]

16. dolichyl pyrophosphate Glc1Man9GlcNAc2 alpha-1,3-glucosyltransferase activity, enabled by alg8 [GO_REF:0000033]
   input: dolichyl beta-D-glucosyl phosphate(1-) (located in lumenal side of endoplasmic reticulum membrane)
   occurs in: endoplasmic reticulum membrane [GO_REF:0000033]
   part of: dolichol-linked oligosaccharide biosynthetic process [GO_REF:0000033]
   provides input for step 17 (alg10 dolichyl pyrophosphate Glc2Man9GlcNAc2 alpha-1,2-glucosyltransferase activity) [GO_REF:0000033]

17. dolichyl pyrophosphate Glc2Man9GlcNAc2 alpha-1,2-glucosyltransferase activity, enabled by alg10 [GO_REF:0000033, PMID 30389790]
   occurs in: endoplasmic reticulum membrane [GO_REF:0000024]
   part of: dolichol-linked oligosaccharide biosynthetic process [GO_REF:0000024]
   provides input for step 18 (oligosaccharyltransferase complex dolichyl-diphosphooligosaccharide-protein glycotransferase activity) [GO_REF:0000033, PMID 30389790]

18. dolichyl-diphosphooligosaccharide-protein glycotransferase activity, enabled by oligosaccharyltransferase complex (made of ost1, ost2, ost3, ost4, ost5, stt3, swp1, wbp1) [GO_REF:0000111]
   occurs in: endoplasmic reticulum membrane [GO_REF:0000111]
   part of: dolichol-linked oligosaccharide biosynthetic process
   provides input for step 19 (gls1 Glc3Man9GlcNAc2 oligosaccharide glucosidase activity) [GO_REF:0000111]

19. Glc3Man9GlcNAc2 oligosaccharide glucosidase activity, enabled by gls1 [PMID 30389790]
   occurs in: lumenal side of endoplasmic reticulum membrane [PMID 30389790]
   part of: dolichol-linked oligosaccharide biosynthetic process [PMID 30389790]

Gene products: alg1, alg10, alg11, alg12, alg13, alg14, alg2, alg3, alg5, alg6, alg7, alg8, alg9, dpm1, gls1, ost1, ost2, ost3, ost4, ost5, rft1, stt3, swp1, wbp1